Phosphatidylethanolamine biosynthesis in Shewanella baltica (strain OS223)

Class: Phospholipid metabolism

Sub-pathway: phosphatidylethanolamine from CDP-diacylglycerol
Step 2 of 2: Phosphatidylserine decarboxylase proenzyme, gene psd (Sbal223_3719), UniProt B8ECB2, EC 4.1.1.65
  a 1,2-diacyl-sn-glycero-3-phospho-L-serine + H(+) = a 1,2-diacyl-sn-glycero-3-phosphoethanolamine + CO2 [RHEA:20828]
  Cofactors: pyruvate
  Location: Cell membrane; Peripheral membrane protein
  Function: Catalyzes the formation of phosphatidylethanolamine (PtdEtn) from phosphatidylserine (PtdSer).
  Evidence for the pathway: by sequence model
